EC 2.3.1.175: deacetylcephalosporin-C acetyltransferase

Other names: acetyl-CoA:DAC acetyltransferase; acetyl coenzyme A:DAC acetyltransferase; CPC acetylhydrolase; DAC acetyltransferase; DAC-AT; deacetylcephalosporin C acetyltransferase
Class: Transferases (EC 2.-.-.-) > Acyltransferases (EC 2.3.-.-) > Transferring groups other than amino-acyl groups (EC 2.3.1.-)
Reaction catalysed:
- deacetylcephalosporin C + acetyl-CoA = cephalosporin C + CoA
Rhea reactions: deacetylcephalosporin C + acetyl-CoA = cephalosporin C + CoA (RHEA:23860)
Comments:
- This enzyme catalyzes the final step in the biosynthesis of cephalosporin C.
Pathways recorded on its proteins:
- Antibiotic biosynthesis; cephalosporin C biosynthesis (1)

Swiss-Prot proteins (1 in 1 organisms):
- Hapsidospora chrysogena (Acremonium chrysogenum): CEFG (P39058)
